pirenzepine
Type: chemical
Organism: Homo sapiens
Identifier: CHEBI:8247

Targets:
pirenzepine (chemical) down-regulates the activity of CHRM1 by chemical inhibition. PMID 2704370
pirenzepine (chemical) down-regulates the activity of CHRM2 by chemical inhibition. PMID 2704370
pirenzepine (chemical) down-regulates the activity of CHRM3 by chemical inhibition. PMID 2704370